MNXR206357: reaction in the MetaNetX namespace

Reaction: PMF (MNXM01) [side 1] + phloretate (MNXM4778) [side 1] = PMF (MNXM01) [side 2] + phloretate (MNXM4778) [side 2]
Mass and charge balanced. Transport between compartments.
Compounds:
- PMF (MNXM01; mnx:PMF), H, charge 1, SMILES [H+]
- phloretate (MNXM4778; chebi:16331), C9H9O3, charge -1, SMILES O=C([O-])CCC1=CC=C(O)C=C1

The same reaction in each source database:
- VMH PHPPAt2r: h [extracellular] + p-hydroxyphenylpropionic acid [extracellular] => h [cytosol] + p-hydroxyphenylpropionic acid [cytosol]
